# VKORC1
Type: protein
Organism: Homo sapiens
Identifier: Q9BQB6
Protein name: Vitamin K epoxide reductase complex subunit 1

Targets:
VKORC1 up-regulates the quantity of Reduced Vitamin K (small molecule) by chemical modification. PMID 31226734
VKORC1 down-regulates the quantity of vitamin K (small molecule) by chemical modification. PMID 31226734
VKORC1 down-regulates the quantity of vitamin K epoxide (small molecule) by chemical modification. PMID 31226734